Reaction: H2O + NAD+ + 2-Keto-3-deoxy-D-glucose <-> H+ + NADH + 2-Keto-3-deoxy-D-gluconate (SABIO-RK)

Ovis aries: 2-oxoaldehyde dehydrogenase (NAD+) (EC 1.2.1.23). Source: Metabolism of the ketoaldehyde 2-keto-3-deoxyglucose (PMID 4391087).
  H2O + 2-Keto-3-deoxy-D-glucose + NAD+ => H+ + 2-Keto-3-deoxy-D-gluconate + NADH; tissue liver; rate law Michaelis-Menten; pH 8, 22 °C; concentration(2-Keto-3-deoxy-D-glucose) 0 to 0.005 M, concentration(unknown compound) 0.025 mg/ml, concentration(NAD+) 0.0006 M, Km(2-Keto-3-deoxy-D-glucose) 0.0012 M
  NAD+ + 2-Keto-3-deoxy-D-glucose + H2O => 2-Keto-3-deoxy-D-gluconate + H+ + NADH; tissue liver; rate law Michaelis-Menten; pH 8, 22 °C; concentration(NAD+) 0 to 0.0006 M, Km(NAD+) 3e-05 M, concentration(unknown compound) 0.025 mg/ml, concentration(2-Keto-3-deoxy-D-glucose) 0.005 M